Ortholog: thyrotropin-releasing hormone receptor
KEGG ortholog K04282
Symbol: TRHR

Pathways
* Calcium signaling pathway (map04020)
* Neuroactive ligand-receptor interaction (map04080)
* Hormone signaling (map04081)
* map04900 (map04900)

Diseases
* Congenital nongoitrous hypothyroidism (CHNG) (H00250)
* Hypopituitarism (H01700)

Functional classification
* KEGG Orthology (KO) > Brite Hierarchies > Protein families: signaling and cellular processes > G protein-coupled receptors
* G protein-coupled receptors > Rhodopsin family > Peptide > Thyrotropin-releasing hormone (TRH)

Genes in model organisms
* Homo sapiens (human): TRHR
* Mus musculus (house mouse): Trhr2, Trhr
* Caenorhabditis elegans (nematode): trhr-1
* Rattus norvegicus (rat): Mlnr, Trhr
* Danio rerio (zebrafish): LOC101883748, trhr2, trhra, trhrb

Cross-references
* GO: 0004997
* TC: 9.A.14.1.4

References
* Matre V et al. Molecular cloning of a functional human thyrotropin-releasing hormone receptor. Biochem Biophys Res Commun 195:179-85 (1993) PMID:8395824
